Organisms with evidence: Escherichia coli K-12 substr. MG1655, Mycoplasma pneumoniae M129
Source: MetaCyc

Steps:
1. a reduced thioredoxin + an oxidized unknown electron carrier => an oxidized thioredoxin + a reduced unknown electron carrier
   no enzyme is linked to this step in the database
   follows step 2
2. an oxidized thioredoxin + NADPH + H+ => a reduced thioredoxin + NADP+ (EC 1.8.1.9)
   enzyme: thioredoxin reductase [Rattus norvegicus], encoded by Txnrd1 (O89049); cofactors: FAD, L-selenocysteine
   enzyme: thioredoxin reductase [Escherichia coli], encoded by trxB (b0888); cofactors: FAD; inhibited by dichlorocadmium, arsenite, hydrogen cyanide, p-mercuribenzoate; located in cytosol
   enzyme: thioredoxin reductase [Mycoplasma pneumoniae], encoded by trxB (MPN_240); cofactors: FAD

Genes (2): Txnrd1, trxB

The pathway described above is: thioredoxin pathway

Identifier: THIOREDOX-PWY
Pathway class: Reductant Biosynthesis
Expected taxonomic range: Eukaryota; Bacteria; Archaea
References: PMID 11012661, 19258316, 12952960, 9724776, 9440688, 20080681, 15004283, 15502869, 9388228, 10464247, 9352906, 11544348, 17659286, 18423382

Summary:
General Background

The thiol redox system of Escherichia coli consists of the thioredoxin pathway (shown here) and the glutathione/glutaredoxin pathway (see glutathione redox reactions II). Electrons from NADPH flow through these pathways via gradients in redox potentials. Thioredoxin and glutaredoxin reduce disulfide bonds by a thiol-disulfide exchange mechanism involving two active site cysteine residues in the motif CXXC (where X is any amino acid) that form either a disulfide or a dithiol. In addition to the importance of thiol redox potential [PMID 10464247], other important factors in the thiol redox system are cellular location [PMID 9724776] and the overall redox state of the cell. Both the thioredoxin and glutathione pathways appear to operate in parallel. Genetic studies in Escherichia coli have shown the two pathways to be functionally redundant during aerobic growth, although inactivation of both pathways results in unviability. Reviewed in [PMID 17659286, 18423382, 11544348].

The thioredoxin pathway is involved in reducing important cytoplasmic enzymes such as the essential ribonucleotide reductase, as well as 3'-phosphoadenosine-5'-phosphosulfate reductase and methionine sulfoxide reductases A and B. Escherichia coli thioredoxin also binds to bacteriophage T7 DNA polymerase and serves as its processivity factor for polymerization during phage growth ([PMID 20080681] and in [PMID 9440688]). In addition, many other proteins that may interact with thioredoxin have been identified [PMID 15502869, 15004283]. Thioredoxin is also involved in a pathway for the trans-membrane transfer of reducing potential from the cytoplasm to the periplasm to reduce the protein disulfide isomerase DbsC [PMID 9352906, 19258316]. After acting as a reductant, disulfide-containing oxidized thioredoxin is reduced back to a dithiol by thioredoxin reductase, an FAD-containing, NADPH-dependent enzyme. Reviewed in [PMID 17659286].

The thiol redox system is present in taxonomic groups from archaea to man. However, despite structural and mechanistic similariteis between prokaryotic and eukaryotic thiol redox systems, their overall cellular functions differ (reviewed in [PMID 17659286] and [PMID 11012661]).

About This Pathway

In this pathway diagram, clicking on the protein class named "a reduced thioredoxin" will display a page showing two instances of this class named reduced thioredoxin 2 and reduced thioredoxin 1. These proteins are the products of Escherichia coli genes trxC and trxA, respectively. Clicking on either of the instance names will display a page showing some structural and functional properties of the respective protein.

Again in the pathway diagram, clicking on the protein class named "an oxidized thioredoxin" will display a page showing two instances of this class named oxidized thioredoxin 1 and oxidized thioredoxin 2. Note that in the gene-reaction schematic shown on this page the reduced thioredoxins are considered to be the direct gene products and their oxidized forms are shown separately as modified forms of the gene products.

In Escherichia coli TrxA is a more well studied thiol-disulfide oxidoreductase than TrxC (Trx2). TrxC was identified later as a novel thioredoxin that forms a subfamily of the TrxA protein family. The gene encoding TrxC is under control of the transcriptional regulator OxyR which responds to oxidative stress, although the biological role of TrxC remains to be fully elucidated [PMID 9388228, 12952960].
